Ligand: Scgb1a1
Organism: Mus musculus
Protein name: Uteroglobin

Receptors in cell-cell communication lists:
- Lrp2 (Low-density lipoprotein receptor-related protein 2): listed by Baccin 2020, Cain 2020, CellTalkDB, ConnectomeDB2025, LIANA mouse consensus, Skelly 2018; inferred from the human pair; secreted ligand; curators' verdict: not expressed; PMID 11278724
- Lmbr1l (Protein LMBR1L): listed by Baccin 2020, Cain 2020, LIANA mouse consensus, OmniPath ligrecextra, Skelly 2018; secreted ligand; curators' verdict: not expressed; PMID 16423471
- Cubn (Cubilin): listed by ConnectomeDB2025; inferred from the human pair; PMID 11278724
- Lcn4 (Vomeronasal secretory protein 2): listed by ConnectomeDB2025; inferred from the human pair; PMID 16423471